Type: complex
Organism: Homo sapiens

Targets:
[this complex] up-regulates the activity of RNA Polymerase I (complex) by binding. PMID 16514417
[this complex] up-regulates the activity of RNA Polymerase III (complex) by binding. PMID 16603771

Regulator: WICH
Identifier: SIGNOR-C449
Members: SMARCA5, BAZ1B